Organism: Homo sapiens

Subunits:
Mediator of RNA polymerase II transcription subunit 1 (MED1, UniProt Q15648). Component of the Mediator complex, a coactivator involved in the regulated transcription of nearly all RNA polymerase II-dependent genes. Mediator functions as a bridge to convey information from gene-specific regulatory proteins to the basal RNA polymerase II transcription machinery. Mediator is recruited to promoters by direct interactions with regulatory proteins and serves as a scaffold for the assembly of a functional preinitiation complex with RNA polymerase II and the general transcription factors.
Mediator of RNA polymerase II transcription subunit 14 (MED14, UniProt O60244). Component of the Mediator complex, a coactivator involved in the regulated transcription of nearly all RNA polymerase II-dependent genes. Mediator functions as a bridge to convey information from gene-specific regulatory proteins to the basal RNA polymerase II transcription machinery. Mediator is recruited to promoters by direct interactions with regulatory proteins and serves as a scaffold for the assembly of a functional preinitiation complex with RNA polymerase II and the general transcription factors.
Mediator of RNA polymerase II transcription subunit 15 (MED15, UniProt Q96RN5). Component of the Mediator complex, a coactivator involved in the regulated transcription of nearly all RNA polymerase II-dependent genes. Mediator functions as a bridge to convey information from gene-specific regulatory proteins to the basal RNA polymerase II transcription machinery. Mediator is recruited to promoters by direct interactions with regulatory proteins and serves as a scaffold for the assembly of a functional preinitiation complex with RNA polymerase II and the general transcription factors. Required for cholesterol-dependent gene regulation. Positively regulates the Nodal signaling pathway.
Mediator of RNA polymerase II transcription subunit 17 (MED17, UniProt Q9NVC6). Component of the Mediator complex, a coactivator involved in the regulated transcription of nearly all RNA polymerase II-dependent genes. Mediator functions as a bridge to convey information from gene-specific regulatory proteins to the basal RNA polymerase II transcription machinery. Mediator is recruited to promoters by direct interactions with regulatory proteins and serves as a scaffold for the assembly of a functional preinitiation complex with RNA polymerase II and the general transcription factors.
Mediator of RNA polymerase II transcription subunit 21 (MED21, UniProt Q13503). Component of the Mediator complex, a coactivator involved in the regulated transcription of nearly all RNA polymerase II-dependent genes. Mediator functions as a bridge to convey information from gene-specific regulatory proteins to the basal RNA polymerase II transcription machinery. Mediator is recruited to promoters by direct interactions with regulatory proteins and serves as a scaffold for the assembly of a functional preinitiation complex with RNA polymerase II and the general transcription factors.
Mediator of RNA polymerase II transcription subunit 23 (MED23, UniProt Q9ULK4). Required for transcriptional activation subsequent to the assembly of the preinitiation complex (By similarity). Component of the Mediator complex, a coactivator involved in the regulated transcription of nearly all RNA polymerase II-dependent genes. Mediator functions as a bridge to convey information from gene-specific regulatory proteins to the basal RNA polymerase II transcription machinery. Mediator is recruited to promoters by direct interactions with regulatory proteins and serves as a scaffold for the assembly of a functional preinitiation complex with RNA polymerase II and the general transcription factors. Required for transcriptional activation by adenovirus E1A protein. Required for ELK1-dependent transcriptional activation in response to activated Ras signaling.
Mediator of RNA polymerase II transcription subunit 24 (MED24, UniProt O75448). Component of the Mediator complex, a coactivator involved in the regulated transcription of nearly all RNA polymerase II-dependent genes. Mediator functions as a bridge to convey information from gene-specific regulatory proteins to the basal RNA polymerase II transcription machinery. Mediator is recruited to promoters by direct interactions with regulatory proteins and serves as a scaffold for the assembly of a functional preinitiation complex with RNA polymerase II and the general transcription factors.
Mediator of RNA polymerase II transcription subunit 25 (MED25, UniProt Q71SY5). Component of the Mediator complex, a coactivator involved in the regulated transcription of nearly all RNA polymerase II-dependent genes. Mediator functions as a bridge to convey information from gene-specific regulatory proteins to the basal RNA polymerase II transcription machinery. Mediator is recruited to promoters by direct interactions with regulatory proteins and serves as a scaffold for the assembly of a functional preinitiation complex with RNA polymerase II and the general transcription factors. Required for RARA/RXRA-mediated transcription.
Mediator of RNA polymerase II transcription subunit 26 (MED26, UniProt O95402). Component of the Mediator complex, a coactivator involved in the regulated transcription of nearly all RNA polymerase II-dependent genes. Mediator functions as a bridge to convey information from gene-specific regulatory proteins to the basal RNA polymerase II transcription machinery. Mediator is recruited to promoters by direct interactions with regulatory proteins and serves as a scaffold for the assembly of a functional preinitiation complex with RNA polymerase II and the general transcription factors.
Mediator of RNA polymerase II transcription subunit 6 (MED6, UniProt O75586). Component of the Mediator complex, a coactivator involved in the regulated transcription of nearly all RNA polymerase II-dependent genes. Mediator functions as a bridge to convey information from gene-specific regulatory proteins to the basal RNA polymerase II transcription machinery. Mediator is recruited to promoters by direct interactions with regulatory proteins and serves as a scaffold for the assembly of a functional preinitiation complex with RNA polymerase II and the general transcription factors.
Mediator of RNA polymerase II transcription subunit 7 (MED7, UniProt O43513). Component of the Mediator complex, a coactivator involved in the regulated transcription of nearly all RNA polymerase II-dependent genes. Mediator functions as a bridge to convey information from gene-specific regulatory proteins to the basal RNA polymerase II transcription machinery. Mediator is recruited to promoters by direct interactions with regulatory proteins and serves as a scaffold for the assembly of a functional preinitiation complex with RNA polymerase II and the general transcription factors.

Enzyme or complex: CRSP complex 2